Relations of Homo sapiens UGT2B17 in Recon X, through Pathway Commons
These relations were computed from reaction records, so a cited paper may support only one of the underlying steps.

UGT2B17 catalyses a step that follows the step catalysed by AKR1C4 [PMID 7650035, 9295054, 11300766, 14643063, 15117964]; CYP26B1 [PMID 8295481, 10823918, 12091498]; EPHX1 [PMID 10933884]; SLC35D1 [PMID 1339448, 2229315, 2627761, 3090812, 3988241, 7263841 and 18 more]; STS [PMID 2765556, 2969800, 3988241, 7263841, 8333863, 8767510 and 5 more].
UGT2B17 controls consumption of 3,3',5-triiodo-L-thyronine [PMID 7263841, 8405382]; 3,3'-diiodo-L-thyronine [PMID 7263841]; 3,5-Diiodothyronine [PMID 3988241, 7263841, 8333863]; 9-cis-retinoate [PMID 8295481]; L-thyroxine [PMID 7263841, 8405382]; N-hydroxy-MeIQx [PMID 10537291]; UDP-alpha-D-glucuronate(3-) [PMID 1339448, 2229315, 2627761, 3090812, 3988241, 7263841 and 19 more]; androsterone [PMID 8798464, 9295054, 11300766, 14643063, 15117964]; isotretinoin [PMID 10702251].
UGT2B17 controls production of 10-Hydroxy-octadec-12Z-enoate-9-beta-D-glucuronide [PMID 10933884]; 12-Hydroxy-13-O-D-glucuronoside-octadec-9Z-enoate [PMID 10933884]; 12-O-D-Glucuronoside-13-hydroxyoctadec-9Z-enoate [PMID 10933884]; 4-Oxo-9-cis-retinoyl-beta-glucuronide [PMID 8295481]; 9-Hydroxy-10-O-D-glucuronoside-12Z-octadecenoate [PMID 10933884]; 9-cis-retinoyl-beta-D-glucuronide [PMID 8295481]; UDP(3-) [PMID 1339448, 2229315, 2627761, 3090812, 3988241, 7263841 and 17 more]; androsterone 3-glucosiduronic acid [PMID 9295054, 11300766, 14643063, 15117964]; rac-4-Hydroxy-4-O-(beta-D-glucuronide)-all-trans-retinyl acetate [PMID 10702251]; rac-5,6-Epoxy-retinoyl-beta-D-glucuronide [PMID 10702251].